GEMIN8
Organism: Homo sapiens
Identifier: Q9NWZ8
Protein name: Gem-associated protein 8

Regulation collected from pathway and interaction resources:
AR (Androgen receptor) regulates transcription of GEMIN8 [HTRIdb; PMID 20610535]
FOXP3 (Forkhead box protein P3) regulates transcription of GEMIN8 [HTRIdb; PMID 20554955]

Intercellular roles and location: intracellular